MNXR155990: Dolichol11phosphateendoplasmicreticulartransport

Reaction: Dolichol(11subunits)phosphate [side 1] = Dolichol(11subunits)phosphate [side 2]
Mass and charge balanced. Transport between compartments.
Compounds:
- Dolichol(11subunits)phosphate (MNXM1092916; biggM:dolp11)

The same reaction in each source database:
- BiGG DOLP11ter (Dolichol11phosphateendoplasmicreticulartransport): Dolichol(11subunits)phosphate [endoplasmic reticulum] = Dolichol(11subunits)phosphate [cytosol]
